# artJ

Organism: Escherichia coli K-12 MG1655
Source: RegulonDB 14.5
Location: 899844-900575, reverse strand
Promoter sequences: the transcription start is the capital letter

Genes in order:
1. artJ (b0860): L-arginine ABC transporter periplasmic binding protein

Transcription units:
- artJ, from promoter artJp (sigma70), start -51 from artJ, sequence catttaaattatttaatcatgtttattgcatataaattcacttgatggcattgttatcccAtgccgcagacacggccaaaa; repressed by ArgR-L-arginine; ends at a mapped terminator. Weak evidence, PMID 8501075, 8801422, 28644990.
